O-glycan biosynthesis/human version pathway
The O-glycan pathway is associated with in vitro sensitivity to gemcitabine and overall survival from ovarian cancer. NADIM BOU ZGHEIB, et al. Int J Oncol. ;41(1):179-188. PMC4017641, F1

Text mining of the figure suggests these Homo sapiens genes: GALNT1, GALNT2, GALNT3, GALNT4, GCNT2, GALNT5, GALNT7, GCNT3
Text mining of the figure suggests these Mus musculus genes: Galnt1, Galnt2, Galnt3, B3gnt6, Galnt4, Gcnt2, Galnt5, Galnt7, Gcnt3, Galnt14, Galnt13, Galnt10, Galnt12, Galnt11
